Organism: Mus musculus
Source: TRRUST v2
Content: regulatory links found by sentence-based text mining and checked by hand

Activated targets (10):
- Ldhb (lactate dehydrogenase B): PMID 24083546
- Pparg (peroxisome proliferator activated receptor gamma): PMID 18495890
- Mmp9 (matrix metallopeptidase 9): PMID 16619037
- Ldhd (lactate dehydrogenase D): PMID 24083546
- Smad3 (SMAD family member 3): PMID 16619037
- Wnt4 (WNT family member 4): PMID 19757380
- Pdk4 (pyruvate dehydrogenase kinase, isoenzyme 4): PMID 24083546
- Pdk2 (pyruvate dehydrogenase kinase, isoenzyme 2): PMID 24083546
- Nr5a1 (nuclear receptor subfamily 5, group A, member 1): PMID 17537799
- Cebpa (CCAAT/enhancer binding protein alpha): PMID 18358466

Repressed targets (1):
- Fgf9 (fibroblast growth factor 9): PMID 19757380

Transcription factor: Cited2 (Cbp/p300-interacting transactivator, with Glu/Asp-rich carboxy-terminal domain, 2)
